Ortholog: laurate 7-monooxygenase
KEGG ortholog K20496
Symbol: CYP703A2
EC: 1.14.14.130

Functional classification
* KEGG Orthology (KO) > Brite Hierarchies > Protein families: metabolism > Cytochrome P450
* Enzymes > 1. Oxidoreductases > 1.14  Acting on paired donors, with incorporation or reduction of molecular oxygen > 1.14.14  With reduced flavin or flavoprotein as one donor, and incorporation of one atom of oxygen into the other donor > 1.14.14.130  laurate 7-monooxygenase
* Cytochrome P450 > Cytochrome P450, plant type > CYP703 family

Genes in model organisms
* Arabidopsis thaliana (thale cress): CYP703A2
* Oryza sativa japonica (Japanese rice): CYP703A3

References
* Morant M et al. CYP703 is an ancient cytochrome P450 in land plants catalyzing in-chain hydroxylation of lauric acid to provide building blocks for sporopollenin synthesis in pollen. Plant Cell 19:1473-87 (2007) doi:10.1105/tpc.106.045948
